MNXR155974: Formation of Docosatetraenoyl Ethanolamide (22:4, Delta 7, 10, 13, 16)

Reaction: Phosphatidic acid (homo sapiens) (MNXM1107824) + Docosatetraenoyl Ethanolamide (22:4, Delta 7, 10, 13, 16) (MNXM744694) = 1-Docosatetraenoyglycerophosphoethanolamine (22:4, Delta 7, 10, 13, 16) (MNXM744826) + H2O (WATER)
Not balanced or not checked.
Compounds:
- Phosphatidic acid (homo sapiens) (MNXM1107824; biggM:pa_hs), C5H5O8P*2, charge -2, SMILES [*]C(=O)OCC(COP(=O)([O-])[O-])OC([*])=O
- Docosatetraenoyl Ethanolamide (22:4, Delta 7, 10, 13, 16) (MNXM744694; biggM:docteteth), C24H41NO2, charge 0, SMILES CCCCC/C=C/C/C=C/C/C=C/C/C=C/CCCCCC(=O)NCCO
- 1-Docosatetraenoyglycerophosphoethanolamine (22:4, Delta 7, 10, 13, 16) (MNXM744826; biggM:pe224_hs), C27H48NO7P, charge 0, SMILES CCCCC/C=C/C/C=C/C/C=C/C/C=C/CCCCCC(=O)OC[C@@H](O)COP(=O)(O)OCCN
- H2O (WATER; mnx:WATER), H2O, charge 0, SMILES [H]O[H]

The same reaction in each source database:
- BiGG DOCTETETH (Formation of Docosatetraenoyl Ethanolamide (22:4, Delta 7, 10, 13, 16)): Phosphatidic acid (homo sapiens) + Docosatetraenoyl Ethanolamide (22:4, Delta 7, 10, 13, 16) = H2O H2O + 1-Docosatetraenoyglycerophosphoethanolamine (22:4, Delta 7, 10, 13, 16)
